WNT3
Type: protein
Organism: Homo sapiens
Identifier: P56703
Protein name: Proto-oncogene Wnt-3

Targets:
- WNT3 up-regulates FZD3 by binding. PMID 15578921
- WNT3 up-regulates the activity of FZD7 by binding. PMID 18313787
- WNT3 up-regulates LRP6 by binding. PMID 15578921